A KEGG ortholog group

[Reactions catalysed]
- Acetyl-CoA + H2O + 2-Oxoglutarate <=> (R)-2-Hydroxybutane-1,2,4-tricarboxylate + CoA (R00271)

[Pathways]
- Lysine biosynthesis (map00300)
- Pyruvate metabolism (map00620)
- Metabolic pathways (map01100)
- Biosynthesis of secondary metabolites (map01110)
- Microbial metabolism in diverse environments (map01120)
- 2-Oxocarboxylic acid metabolism (map01210)
- Biosynthesis of amino acids (map01230)

[Modules]
- Lysine biosynthesis, AAA pathway, 2-oxoglutarate => 2-aminoadipate => lysine (M00030)
- Lysine biosynthesis, 2-oxoglutarate => 2-oxoadipate (M00433)

[Functional classification]
- Enzymes > 2. Transferases > 2.3  Acyltransferases > 2.3.3  Acyl groups converted into alkyl groups on transfer > 2.3.3.14  this ortholog
- Enzymes of 2-oxocarboxylic acid metabolism [br01601.html] > 2-Oxoacid chain elongation

Name of this ortholog: homocitrate synthase
KEGG ortholog K01655
Symbol: LYS21, LYS20
EC: 2.3.3.14

[Genes in model organisms]
- Saccharomyces cerevisiae (budding yeast): LYS21, LYS20
- Schizosaccharomyces pombe (fission yeast): lys4

[Cross-references]
- COG: COG0119
- GO: 0004410

[References]
- Quezada H et al. The Lys20 homocitrate synthase isoform exerts most of the flux control over the lysine synthesis pathway in Saccharomyces cerevisiae. Mol Microbiol 82:578-90 (2011) doi:10.1111/j.1365-2958.2011.07832.x
- Quezada H et al. Specialization of the paralogue LYS21 determines lysine biosynthesis under respiratory metabolism in Saccharomyces cerevisiae. Microbiology 154:1656-67 (2008) doi:10.1099/mic.0.2008/017103-0
- Bulfer SL et al. Crystal structure and functional analysis of homocitrate synthase, an essential enzyme in lysine biosynthesis. J Biol Chem 284:35769-80 (2009) doi:10.1074/jbc.M109.046821
